MNXR178252: RXN-4424.c

Reaction: 7,2'-dihydroxy-4'-methoxy-isoflavanol-quinonemethide-intermediate-2 (MNXM489191) = (-)-medicarpin (MNXM731364) + H2O (WATER)
Not balanced or not checked.

The same reaction in each source database:
- ModelSEED rxn28293 (RXN-4424.c): 7,2'-dihydroxy-4'-methoxy-isoflavanol-quinonemethide-intermediate-2 = H2O + H+ + (-)-Medicarpin
